EC 2.3.1.137: carnitine O-octanoyltransferase (BRENDA) (part 2 of 2)
Reaction: Octanoyl-CoA + L-carnitine = CoA + L-octanoylcarnitine

Source tissue:
- low in distal intestine epithelium, distal intestine muscle, brain, heart, lung, spleen, brown and white adipose tissue; Mus musculus [Westin 2008]
- brain; Mus musculus, Rattus norvegicus [Bird 1985, Westin 2008]
- brown adipose tissue (high expression of CRAT); Mus musculus [Westin 2008]
- fibroblast (skin fibroblast); Homo sapiens [Ferdinandusse 1999]
- heart; Rattus norvegicus, Bos taurus [Saggerson 1982, Farrell 1983, Morillas 2000]
- heart (high expression of CRAT); Mus musculus [Westin 2008]
- HEK-293 cell; Homo sapiens [Le Borgne 2011]
- Hep-G2 cell; Homo sapiens [Le Borgne 2011]
- hepatocyte; Rattus norvegicus [Pagot 1996]
- intestinal epithelium (proximal); Mus musculus [Westin 2008]
- intestinal muscle (proximal); Mus musculus [Westin 2008]
- intestine; Mus musculus [Farrell 1984]
- intestine (proximal and distal); Mus musculus [Westin 2008]
- kidney; Mus musculus [Farrell 1984, Westin 2008]
- liver; Mus musculus, Homo sapiens, Rattus norvegicus, Sus scrofa, Bos taurus, Oryctolagus cuniculus, Canis lupus familiaris, Platyrrhini [Solberg 1972, Solberg 1974, Markwell 1976, Saggerson 1982, Farrell 1983, Farrell 1984, Healy 1988, Lilly 1990, Nic A'Bhaird 1992, Chung 1993, Cronin 1997b, Caudevilla 1999, Ramsay 1999, Morillas 2000, Morillas 2003, Westin 2008]
- lung; Mus musculus [Westin 2008]
- muscle; Rattus norvegicus [Solberg 1972, Markwell 1976]
- muscle (breast muscle); Columba sp. [Solberg 1972, Markwell 1976]
- NB-69 cell; Homo sapiens [Le Borgne 2011]
- pancreas; Rattus norvegicus [Morillas 2000]
- spleen; Mus musculus [Westin 2008]
- white adipose tissue (high expression of CRAT); Mus musculus [Westin 2008]

Variants:
- the carnitine acetyl-transferase, specific for acetyl-CoA/short-chain acyl-CoAs, can be modified to an enzyme with elevated carnitine octanoyltransferase activity by mutation of Met564 to Gly, overview; Rattus norvegicus [Cordente 2004]
- C323M (site-directed mutagenesis, crystal structure comparison with the wild-type enzyme, altered acyl-CoA substrate specificity compared to the wild-type enzyme, highly increased specificity for octanoyl-CoA); Mus musculus [Jogl 2005]
- G553M (site-directed mutagenesis, highly reduced activity with altered acyl-CoA substrate specificity compared to the wild-type enzyme); Mus musculus [Jogl 2005]
- G553M (site-directed mutagenesis, the mutant enzyme shows altered substrate specificity: highly reduced activity with medium- and long-chain acyl-CoAs and increased activity with acetyl-CoA and butanoyl-CoA compared to the wild-type enzyme); Rattus norvegicus [Cordente 2004]
- M335A (site-directed mutagenesis, reduced activity with altered acyl-CoA substrate specificity compared to the wild-type enzyme); Mus musculus [Jogl 2005]
- M335V (site-directed mutagenesis, crystal structure comparison with the wild-type enzyme, highly reduced activity with altered acyl-CoA substrate specificity compared to the wild-type enzyme); Mus musculus [Jogl 2005]
- R518N (site-directed mutagenesis, mutant shows 1650fold increased Km for L-carnitine, only slightly affected Km for acyl-CoA and kcat compared to the wild-type enzyme); Bos taurus [Jogl 2004]
- S552A (site-directed mutagenesis, mutant shows 17fold increased Km for L-carnitine compared to the wild-type enzyme); Bos taurus [Jogl 2004]
- S554X (site-directed mutagenesis, mutant shows 10fold decreased kcat compared to the wild-type enzyme); Bos taurus [Jogl 2004]

Subunits:
- active site structure and substrate positioning modeling for wild-type and G553M mutant enzymes; Rattus norvegicus [Cordente 2004]
- x * 69000, recombinant enzyme, SDS-PAGE; Rattus norvegicus [Cordente 2004]
- monomer; Bos taurus, Mus musculus [Farrell 1983, Healy 1988, Ferdinandusse 1999]
- monomer (1 * 60000, SDS-PAGE); Mus musculus [Farrell 1983]
- monomer (1 * 64400, SDS-PAGE); Bos taurus [Cronin 1997b]
- monomer (1 * 66000, SDS-PAGE); Homo sapiens [Ferdinandusse 1999]

Molecular weight:
- 50000-55000 Da (SDS-PAGE); Rattus norvegicus [Chung 1993]
- 53000 Da (Western blot, polyclonal antibody reaction); Rattus norvegicus [Chung 1993]
- 59000 Da (gel filtration); Rattus norvegicus [Markwell 1976]
- 60000 Da (gel filtration); Mus musculus [Farrell 1983, Farrell 1984]
- 64400 Da (SDS-PAGE); Bos taurus [Cronin 1997b]
- 66000 Da; Rattus norvegicus [Farrell 1984]
- 66000 Da (gel filtration); Mus musculus [Farrell 1984]
- 66000 Da (recombinant enzyme, expressed in Saccharomyces cerevisiae); Homo sapiens [Ferdinandusse 1999]
- 69000 Da (x * 69000, recombinant enzyme, SDS-PAGE); Rattus norvegicus [Cordente 2004]
- 70000 Da (calculated from cDNA sequence); Homo sapiens [Ferdinandusse 1999]
- 70000 Da (gel filtration); Rattus norvegicus [Healy 1988]
- 70260 Da (calculated from cDNA sequence); Bos taurus [Cronin 1997b]

pH optimum:
- 7-8; Rattus norvegicus [Markwell 1976]
- 7.8 (assay at); Rattus norvegicus [Cordente 2004]
- 8; Mus musculus [Farrell 1984]

pH range:
- 5.5-10; Mus musculus [Farrell 1984]
- 5.5-7.5; Rattus norvegicus [Markwell 1976]

Temperature optimum:
- 30 °C (assay at); Rattus norvegicus [Cordente 2004]

Stability:
- quite unstable, labile in Triton X-100 and octylglucoside, stable in 8 mM CHAPS, 200 mM guanidium chloride and 0.5% Tween 20; Rattus norvegicus [Lilly 1990]
- stable for at least 1 week in 100 mM phosphate buffer with 0.4 M KCl, pH 5.5-7.5; Rattus norvegicus [Markwell 1976]

Storage:
- -18°C, can be kept for several months with only moderate loss of activity; Bos taurus [Solberg 1972]
- -20°C, freezing causes a 90% loss of activity within 2 days; Mus musculus [Farrell 1983]
- -70°C, stable to freezing at for at least 5 months; Rattus norvegicus [Lilly 1990]
- -80°C, freezing causes a 90% loss of activity within 2 days; Mus musculus [Farrell 1983]
- 20°C, 10 mM sodium diphosphate buffer at pH 7.5, stable for months; Mus musculus [Farrell 1983]
- 4°C, 10 mM sodium diphosphate buffer at pH 7.5, stable for months; Mus musculus [Farrell 1983]

Crystal structure:
- purified recombinant His-tagged wild-type and mutants M335V and C323M enzymes free or in complex with octanoylcarnitine, sitting drop vapour diffusion method, 4°C, reservoir solution contains 0.1 M HEPES, pH 7.4, 62% v/v 2-methyl-2,4-pentanediol, larger crystals by micro- and macroseeding, cross-seeding of recombinant purified selenomethionine-labeled enzyme, X-ray diffraction structure determination and analysis at 2.0-2.2 A resolution; Mus musculus [Jogl 2005]

Cloning:
- cDNA clone from a rat liver library, 2 forms of COT in peroxisomes results of the trans-splicing mechanism in pre-mRNAs; Rattus norvegicus [Caudevilla 1999]
- cDNA cloning by library screening and recombinant expression in Escherichia coli; Bos taurus [Cronin 1997b]
- cDNA PCR amplified, cloned in yeast expression vector pEL26 and expressed in Saccharomyces cerevisiae; Homo sapiens [Ferdinandusse 1999]
- cloned and expressed in Escherichia coli; Bos taurus [Cronin 1997a]
- expression in HepG2 cell; Homo sapiens [Le Borgne 2011]
- expression of wild-type and G553M mutant enzymes in an enzyme-deficient Saccharomyces cerevisiae strain; Rattus norvegicus [Cordente 2004]
- overexpression of the His-tagged enzyme in Escherichia coli as soluble protein, expression of enzyme for selenomethionine-labeling in Escherichia coli strain B834(DE3); Mus musculus [Jogl 2005]
- pYES2 plasmid containing the wild-type and the double mutant H131A/H340A of COT expressed in Saccharomyces cerevisiae; Rattus norvegicus [Hegardt 2001]

Purification:
- partially; Bos taurus [Solberg 1972]
- recombinant enzyme; Bos taurus [Cronin 1997a, Cronin 1997b]
- soluble recombinant His-tagged wild-type and selenomethionine-labeled enzyme from Escherichia coli by nickel affinity chromatography; Mus musculus [Jogl 2005]

Names used:
- enzyme belongs to the family of carnitine acyltransferases; Bos taurus [Jogl 2004]
- the enzyme belongs to the carnitine acyltransferase family; Mus musculus [Jogl 2005]
- carnitine acyltransferase; Mus musculus [Westin 2008]
- carnitine octanoyltransferase; Bos taurus, Rattus norvegicus, Mus musculus [Jogl 2004, Morillas 2003, Cordente 2004, Jogl 2005, Westin 2008]
- carnitine octanoyltransferase (CROT); Mus musculus [Westin 2008]
- COT; Mus musculus, Rattus norvegicus, Bos taurus [Farrell 1983, Farrell 1984, Bird 1985, Lilly 1990, Chung 1993, Cronin 1997b, Caudevilla 1999, Ferdinandusse 1999, Ramsay 1999, Morillas 2000, Morillas 2003, Cordente 2004]
- CRAT; Mus musculus [Westin 2008]
- CrOT; Bos taurus, Mus musculus, Homo sapiens [Jogl 2004, Jogl 2005, Westin 2008, Le Borgne 2011]
- medium-chain carnitine acyltransferase; Mus musculus [Westin 2008]
- short-chain carnitine acyltransferase; Mus musculus [Westin 2008]

References:
[Solberg 1972] Solberg, H.E. Different carnitine acyltransferases in calf liver (1972), Biochim. Biophys. Acta, 280, 422-433.
[Solberg 1974] Solberg, H.E. Acyl group specificity of mitochondrial pools of carnitine acyltransferases (1974), Biochim. Biophys. Acta, 360, 101-112.
[Markwell 1976] Markwell, M.A.K.; Tolbert, N.E.; Bieber, L.L. Comparison of the carnitine acyltransferase activities from rat liver peroxisomes and microsomes (1976), Arch. Biochem. Biophys., 176, 479-488.
[Saggerson 1982] Saggerson, E.D.; Carpenter, C.A. Malonyl CoA inhibition of carnitine acyltransferase activities: effects of thiol-group reagents (1982), FEBS Lett., 137, 124-128.
[Farrell 1983] Farrell, S.O.; Bieber, L.L. Carnitine octanoyltransferase of mouse liver peroxisomes: properties and effect of hypolipidemic drugs (1983), Arch. Biochem. Biophys., 222, 123-132.
[Farrell 1984] Farrell, S.O.; Fiol, C.J.; Reddy, J.K.; Bieber, L.L. Properties of purified carnitine acyltransferases of mouse liver peroxisomes (1984), J. Biol. Chem., 259, 13089-13095.
[Bird 1985] Bird, M.I.; Munday, L.A.; Saggerson, E.D.; Clark, J.B. Carnitine acyltransferase activities in rat brain mitochondria. Bimodal distribution, kinetic constants, regulation by malonyl-CoA and developmental pattern (1985), Biochem. J., 226, 323-330.
[Healy 1988] Healy, M.J.; Kerner, J.; Bieber, L.L. Enzymes of carnitine acylation. Is overt carnitine palmitoyltransferase of liver peroxisomal carnitine octanoyltransferase? (1988), Biochem. J., 249, 231-237.
[Lilly 1990] Lilly, K.; Bugaisky, G.E.; Umeda, P.K.; Bieber, L.L. The medium-chain carnitine acyltransferase activity associated with rat liver microsomes is malonyl-CoA sensitive (1990), Arch. Biochem. Biophys., 280, 167-174.
[Nic A'Bhaird 1992] Nic A'Bhaird, N.; Ramsay, R.R. Malonyl-CoA inhibition of peroxisomal carnitine octanoyltransferase (1992), Biochem. J., 286, 637-640.
[Chung 1993] Chung, C.D.; Bieber, L.L. Properties of the medium chain/long chain carnitine acyltransferase purified from rat liver microsomes (1993), J. Biol. Chem., 268, 4519-4524.
[Pagot 1996] Pagot, Y.; Belin, J.M. Involvement of carnitine acyltransferases in peroxisomal fatty acid metabolism by the yeast Pichia guilliermondii (1996), Appl. Environ. Microbiol., 62, 3864-3867.
[Cronin 1997a] Cronin, C.N. The conserved serine-threonine-serine motif of the carnitine acyltransferases is involved in carnitine binding and transition-state stabilization: a site-directed mutagenesis study (1997), Biochem. Biophys. Res. Commun., 238, 784-789.
[Cronin 1997b] Cronin, C.N. cDNA cloning, recombinant expression, and site-directed mutagenesis of bovine liver carnitine octanoyltransferase. Arg505 binds the carboxylate group of carnitine (1997), Eur. J. Biochem., 247, 1029-1037.
[Caudevilla 1999] Caudevilla, C.; Serra, D.; Miliar, A.; Codony, C.; Asins, G.; Bach, M.; Hegardt, F.G. Processing of carnitine octanoyltransferase pre-mRNAs by cis and trans-splicing (1999), Adv. Exp. Med. Biol., 466, 95-102.
[Ferdinandusse 1999] Ferdinandusse, S.; Mulders, J.; IJlst, L.; Denis, S.; Dacremont, G.; Waterham, H.R.; Wanders, R.J.A. Molecular cloning and expression of human carnitine octanoyltransferase: Evidence for its role in the peroxisomal beta-oxidation of branched-chain fatty acids (1999), Biochem. Biophys. Res. Commun., 263, 213-218.
[Ramsay 1999] Ramsay, R.R.; Gandour, R.D. Selective modulation of carnitine long-chain acyltransferase activities: Kinetics, inhibitors, and active sites of COT and CPT-II (1999), Adv. Exp. Med. Biol., 466, 103-109.
[Morillas 2000] Morillas, M.; Clotet, J.; Rubi, B.; Serra, D.; Arino, J.; Hegardt, F.G.; Asins, G. Inhibition by etomoxir of rat liver carnitine octanoyltransferase is produced through the co-ordinate interaction with two histidine residues (2000), Biochem. J., 351, 495-502.
[Hegardt 2001] Hegardt, F.G.; Bach, M.; Asins, G.; Caudevilla, C.; Morillas, M.; Codony, C.; Serra, D. Post-transcriptional regulation of rat carnitine octanoyltransferase (2001), Biochem. Soc. Trans., 29, 316-320.
[Jogl 2004] Jogl, G.; Hsiao, Y.S.; Tong, L. Structure and function of carnitine acyltransferases (2004), Ann. N. Y. Acad. Sci., 1033, 17-29.
[Morillas 2003] Morillas, M.; Gomez-Puertas, P.; Bentebibel, A.; Selles, E.; Casals, N.; Valencia, A.; Hegardt, F.G.; Asins, G.; Serra, D. Identification of conserved amino acid residues in rat liver carnitine palmitoyltransferase I critical for malonyl-CoA inhibition (2003), J. Biol. Chem., 278, 9058-9063.
[Cordente 2004] Cordente, A.G.; Lopez-Vinas, E.; Vazquez, M.I.; Swiegers, J.H.; Pretorius, I.S.; Gomez-Puertas, P.; Hegardt, F.G.; Asins, G.; Serra, D. Redesign of carnitine acetyltransferase specificity by protein engineering (2004), J. Biol. Chem., 279, 33899-33908.
[Jogl 2005] Jogl, G.; Hsiao, Y.S.; Tong, L. Crystal structure of mouse carnitine octanoyltransferase and molecular determinants of substrate selectivity (2005), J. Biol. Chem., 280, 738-744.
[Westin 2008] Westin, M.A.; Hunt, M.C.; Alexson, S.E. Short- and medium-chain carnitine acyltransferases and acyl-CoA thioesterases in mouse provide complementary systems for transport of beta-oxidation products out of peroxisomes (2008), Cell. Mol. Life Sci., 65, 982-990.
[Le Borgne 2011] Le Borgne, F.; Ben Mohamed, A.; Logerot, M.; Garnier, E.; Demarquoy, J. Changes in carnitine octanoyltransferase activity induce alteration in fatty acid metabolism (2011), Biochem. Biophys. Res. Commun., 409, 699-704.